Reaction: NADH + H+ + 6-Amino-2-oxohexanoate <-> NAD+ + 6-Amino-2-hydroxyhexanoate (SABIO-RK)
MetaNetX Reaction: MNXR129996

Geobacillus stearothermophilus: L-lactate dehydrogenase (EC 1.1.1.27), ldh (P00344). Source: Improved specificity toward substrates with positively charged side chains by site-directed mutagenesis of the L-lactate dehydrogenase of Bacillus stearothermophilus (PMID 7703235).
  - H+ + NADH + 6-Amino-2-oxohexanoate => NAD+ + 6-Amino-2-hydroxyhexanoate; kcat 0.1 ± 0.008 s^-1, concentration(NADH) 0.0002 M, concentration(6-Amino-2-hydroxyhexanoate) 0.0022 to 0.055 M
  - 6-Amino-2-oxohexanoate + NADH + H+ => NAD+ + 6-Amino-2-hydroxyhexanoate; concentration(NADH) 0.0002 M, kcat 0.03 ± 0.002 s^-1, concentration(6-Amino-2-hydroxyhexanoate) 0.0028 to 0.07 M
  - NADH + 6-Amino-2-oxohexanoate + H+ => NAD+ + 6-Amino-2-hydroxyhexanoate; recombinant; pH 6, 25 °C; concentration(NADH) 0.0002 M, concentration(6-Amino-2-hydroxyhexanoate) 0.0044 to 0.11 M, kcat 0.008 ± 0.0004 s^-1